Published model iRS1563: Fatty acid elongation
Organism: Zea mays
24 reactions and 55 genes.
The model file names no subsystems; reactions are grouped by the subsystem or pathway that their identifiers have in BiGG, VMH, KEGG or MetaCyc, so a group may be only a fragment of its pathway.

- Acetyl-CoA + Butanoyl-CoA <=> CoA + 3-Oxohexanoyl-CoA in the peroxisome. butanoyl-CoA:acetyl-CoA C-butanoyltransferase, no gene assigned.
- NAD+ + (S)-Hydroxyhexanoyl-CoA <=> NADH + H+ + 3-Oxohexanoyl-CoA in the peroxisome. (S)-hydroxyhexanoyl-CoA:NAD+ oxidoreductase, encoded by LOC100283462 [GRMZM2G052266].
- Acetyl-CoA + Octanoyl-CoA <=> CoA + 3-Oxodecanoyl-CoA in the peroxisome. Octanoyl-CoA:acetyl-CoA C-acyltransferase, encoded by LOC100136826 [GRMZM2G087850] or LOC100136826 [GRMZM2G087850].
- NAD+ + (S)-Hydroxydecanoyl-CoA <=> NADH + H+ + 3-Oxodecanoyl-CoA in the peroxisome. (S)-hydroxydecanoyl-CoA:NAD+ oxidoreductase, encoded by LOC542463 [GRMZM2G131205] or LOC542463 [GRMZM2G131205].
- Acetyl-CoA + Lauroyl-CoA <=> CoA + 3-Oxotetradecanoyl-CoA in the peroxisome. Lauroyl-CoA:acetyl-CoA C-acyltransferase, encoded by LOC103647427 [GRMZM2G127717].
- NAD+ + (S)-3-Hydroxytetradecanoyl-CoA <=> NADH + H+ + 3-Oxotetradecanoyl-CoA in the peroxisome. (S)-3-Hydroxytetradecanoyl-CoA:NAD+ oxidoreductase, encoded by (AC195340.3_FG002 [AC195340_DOT_3_FG002] and LOC100282384 [GRMZM2G040209] and AC195340.3_FG002 [AC195340_DOT_3_FG002] and LOC100279865 [GRMZM2G041418] and LOC103636591 [GRMZM2G090487] and LOC100282384 [GRMZM2G040209] and LOC100191453 [GRMZM2G145854] and LOC100281028 [GRMZM2G396397]) or (LOC100191555 [GRMZM2G173277] and LOC100191555 [GRMZM2G173277] and GRMZM2G051613 and LOC100191555 [GRMZM2G173277] and LOC100191555 [GRMZM2G173277] and GRMZM2G051613) or (LOC100283425 [GRMZM2G137312] and GRMZM2G030510 and (GRMZM2G450705 and GRMZM2G469489) and GRMZM2G405584 and GRMZM2G335564 and GRMZM2G444541 and GRMZM2G405584 and (GRMZM2G442129 and GRMZM2G442129) and (GRMZM2G407924 and GRMZM2G407924) and GRMZM2G030510 and GRMZM2G405584) or (GRMZM2G141605 and LOC100282690 [GRMZM2G143651]) or LOC100282224 [GRMZM2G070716] or (LOC103634509 [GRMZM2G006085] and LOC100282004 [GRMZM2G115621]) or ((LOC100194239 [GRMZM2G014382] and LOC100272681 [GRMZM2G097040]) and LOC100282004 [GRMZM2G115621] and LOC100194239 [GRMZM2G014382]) or (LOC100272681 [GRMZM2G097040] and GRMZM2G070685 and GRMZM2G448142 and LOC100283425 [GRMZM2G137312] and GRMZM2G444541) or LOC100191453 [GRMZM2G145854] or LOC100282224 [GRMZM2G070716] or LOC103629626 [GRMZM2G322328].
- (S)-3-Hydroxydodecanoyl-CoA => H2O + 2-trans-Dodecenoyl-CoA in the cytoplasm. (S)-3-Hydroxydodecanoyl-CoA hydro-lyase, encoded by LOC100283131 [GRMZM2G034417].
- NADPH + H+ + 2-trans-Dodecenoyl-CoA => NADP+ + Dodecanoyl-CoA in the cytoplasm. trans-Dodec-2-enoyl-CoA reductase, encoded by NP_001183313.
- NAD+ + (S)-3-Hydroxyhexadecanoyl-CoA <=> NADH + H+ + 3-Oxopalmitoyl-CoA in the peroxisome. (S)-3-Hydroxyhexadecanoyl-CoA:NAD+ oxidoreductase, encoded by LOC100279930 [GRMZM2G064799] and LOC100280324 [GRMZM2G079888] and LOC100216648 [GRMZM2G134134] and GRMZM2G302259.
- (S)-3-Hydroxyhexadecanoyl-CoA => H2O + trans-Hexadec-2-enoyl-CoA in the cytoplasm. (S)-3-Hydroxyhexadecanoyl-CoA hydro-lyase, encoded by LOC732776 [GRMZM2G126002].
- NADPH + H+ + trans-Hexadec-2-enoyl-CoA => NADP+ + Palmitoyl-CoA in the cytoplasm. hexadecanoyl-CoA:NADP+ trans-2-oxidoreductase; trans-Hexadec-2-enoyl-CoA reductase, encoded by AC205536.3_FG003 [AC205536_DOT_3_FG003].
- (S)-3-Hydroxytetradecanoyl-CoA => H2O + trans-Tetradec-2-enoyl-CoA in the cytoplasm. (S)-3-Hydroxytetradecanoyl-CoA hydro-lyase, no gene assigned.
- NADPH + H+ + trans-Tetradec-2-enoyl-CoA => NADP+ + Tetradecanoyl-CoA in the cytoplasm. trans-Tetradec-2-enoyl-CoA reductase, encoded by NP_001183313.
- Acetyl-CoA + Tetradecanoyl-CoA => CoA + 3-Oxopalmitoyl-CoA in the cytoplasm. myristoyl-CoA:acetylCoA C-myristoyltransferase, encoded by LOC100192102 [GRMZM2G124434].
- NAD+ + (S)-3-Hydroxydodecanoyl-CoA <=> NADH + H+ + 3-Oxododecanoyl-CoA in the peroxisome. (S)-3-hydroxydodecanoyl-CoA:NAD+ oxidoreductase, encoded by (LOC100382182 [GRMZM2G059151] and LOC100280449 [GRMZM2G042502]) or LOC100193340 [GRMZM2G123371] or LOC100382182 [GRMZM2G059151].
- Acetyl-CoA + Decanoyl-CoA <=> CoA + 3-Oxododecanoyl-CoA in the peroxisome. Decanoyl-CoA:acetyl-CoA C-acyltransferase, encoded by LOC103635598 [GRMZM2G052418].
- (S)-Hydroxydecanoyl-CoA => H2O + trans-Dec-2-enoyl-CoA in the cytoplasm. (S)-Hydroxydecanoyl-CoA hydro-lyase, encoded by LOC100037830 [GRMZM2G129761].
- NADPH + H+ + trans-Dec-2-enoyl-CoA => NADP+ + Decanoyl-CoA in the cytoplasm. trans-Dec-2-enoyl-CoA reductase, encoded by NP_001183313.
- NAD+ + (S)-Hydroxyoctanoyl-CoA <=> NADH + H+ + 3-Oxooctanoyl-CoA in the peroxisome. (S)-hydroxyoctanoyl-CoA:NAD+ oxidoreductase, encoded by (LOC100274307 [GRMZM2G096020] and LOC100283944 [GRMZM2G145179]) or LOC100382272 [GRMZM2G055320] or LOC103653944 [GRMZM2G054013] or LOC100382272 [GRMZM2G055320] or LOC100382272 [GRMZM2G055320] or LOC100191850 [GRMZM2G122787].
- Acetyl-CoA + Hexanoyl-CoA <=> CoA + 3-Oxooctanoyl-CoA in the peroxisome. Hexanoyl-CoA:acetyl-CoA C-acyltransferase, encoded by (LOC100281255 [GRMZM2G153536] and LOC103626932 [GRMZM2G069596]) or LOC100281255 [GRMZM2G153536] or LOC100191754 [GRMZM2G071208] or LOC100191754 [GRMZM2G071208] or LOC100191754 [GRMZM2G071208].
- (S)-Hydroxyoctanoyl-CoA => H2O + trans-Oct-2-enoyl-CoA in the cytoplasm. (S)-Hydroxyoctanoyl-CoA hydro-lyase, encoded by LOC100283852 [GRMZM2G057186].
- NADPH + H+ + trans-Oct-2-enoyl-CoA => NADP+ + Octanoyl-CoA in the cytoplasm. trans-Oct-2-enoyl-CoA reductase, encoded by NP_001183313.
- (S)-Hydroxyhexanoyl-CoA => H2O + trans-Hex-2-enoyl-CoA in the cytoplasm. (S)-Hydroxyhexanoyl-CoA hydro-lyase, encoded by GRMZM2G036634.
- NADPH + H+ + trans-Hex-2-enoyl-CoA => NADP+ + Hexanoyl-CoA in the cytoplasm. trans-Hex-2-enoyl-CoA reductase, encoded by NP_001183313.